Pathway: pyridoxine 5'-phosphate biosynthesis
Organism: Serratia proteamaculans (strain 568)

Class: Cofactor biosynthesis

Sub-pathway: pyridoxine 5'-phosphate from D-erythrose 4-phosphate
Step 2 of 5: Erythronate-4-phosphate dehydrogenase, gene pdxB (Spro_3336), UniProt A8GH44, EC 1.1.1.290
  4-phospho-D-erythronate + NAD(+) = (R)-3-hydroxy-2-oxo-4-phosphooxybutanoate + NADH + H(+) [RHEA:18829]
  Location: Cytoplasm
  Function: Catalyzes the oxidation of erythronate-4-phosphate to 3-hydroxy-2-oxo-4-phosphonooxybutanoate.
  Evidence for the pathway: by sequence model
Step 3 of 5: Phosphoserine aminotransferase, gene serC (Spro_1706), UniProt A8GCH0, EC 2.6.1.52
  O-phospho-L-serine + 2-oxoglutarate = 3-phosphooxypyruvate + L-glutamate [RHEA:14329]
  4-(phosphooxy)-L-threonine + 2-oxoglutarate = (R)-3-hydroxy-2-oxo-4-phosphooxybutanoate + L-glutamate [RHEA:16573]
  Cofactors: pyridoxal 5'-phosphate
  Location: Cytoplasm
  Evidence for the pathway: by sequence model
Step 4 of 5: 4-hydroxythreonine-4-phosphate dehydrogenase, gene pdxA (Spro_0725), UniProt A8G9P1, EC 1.1.1.262
  4-(phosphooxy)-L-threonine + NAD(+) = 3-amino-2-oxopropyl phosphate + CO2 + NADH [RHEA:32275]
  Cofactors: Zn(2+), Mg(2+), Co(2+)
  Location: Cytoplasm
  Evidence for the pathway: by sequence model
